# G protein complex (MCF2, GNB1, GNG2)

Organism: Homo sapiens

## Subunits
Guanine nucleotide-binding protein G(I)/G(S)/G(T) subunit beta-1 (GNB1, UniProt P62873). Guanine nucleotide-binding proteins (G proteins) are involved as a modulator or transducer in various transmembrane signaling systems. The beta and gamma chains are required for the GTPase activity, for replacement of GDP by GTP, and for G protein-effector interaction.
Gγ (GNG2, UniProt P59768). Guanine nucleotide-binding protein G(I)/G(S)/G(O) subunit gamma-2 is a guanine nucleotide-binding proteins (G protein) involved as a modulator or transducer in various transmembrane signaling systems. The beta and gamma chains are required for the GTPase activity, for replacement of GDP by GTP, and for G protein- effector interaction
Proto-oncogene DBL (MCF2, UniProt P10911). Guanine nucleotide exchange factor (GEF) that modulates the Rho family of GTPases. Promotes the conversion of some member of the Rho family GTPase from the GDP-bound to the GTP-bound form. Isoform 1 exhibits no activity toward RHOA, RAC1 or CDC42. Isoform 2 exhibits decreased GEF activity toward CDC42. Isoform 3 exhibits a weak but significant activity toward RAC1 and CDC42. Isoform 4 exhibits significant activity toward RHOA and CDC42. The truncated DBL oncogene is active toward RHOA, RAC1 and CDC42